Caption: Biosynthetic pathway for melatonin in plants. The following enzymes are involved in this pathway: tryptophan decarboxylase (TDC), tryptamine 5-hydroxylase (T5H), arylalkylamine N-acetyltransferase (AANAT), serotonin-N-acetyltransferase (SNAT), N-acetylserotonin methyltransferase (ASMT), aromatic-L-amino-acid decarboxylase (AADC), hydroxyindole-O-methyltransferase (HIOMT), tryptophan hydroxylase (TPH), N-acetylserotonin deacetylase (ASDAC), and indole-3-acetic acid (IAA).
Paper: Melatonin: Awakening the Defense Mechanisms during Plant Oxidative Stress. Adil Khan, et al. Plants (Basel). 2020 Apr;9(4):407. PMC7238205, F1
Pathway figure: Biosynthetic pathway for melatonin in plants
